MNXR166525: ribonucleoside-diphosphate reductase

Reaction: [thioredoxin]-dithiol (MNXM1090213) + UDP (MNXM1102128) = [thioredoxin]-disulfide (MNXM1090214) + dUDP (MNXM572) + H2O (WATER)
Not balanced or not checked.
Compounds:
- [thioredoxin]-dithiol (MNXM1090213; rheaG:10698)
- UDP (MNXM1102128; chebi:58223), C9H11N2O12P2, charge -3, SMILES O=C1C=CN([C@@H]2O[C@H](COP(=O)([O-])OP(=O)([O-])[O-])[C@@H](O)[C@H]2O)C(=O)N1
- [thioredoxin]-disulfide (MNXM1090214; rheaG:10700)
- dUDP (MNXM572; chebi:60471), C9H11N2O11P2, charge -3, SMILES O=C1C=CN([C@H]2C[C@H](O)[C@@H](COP(=O)([O-])OP(=O)([O-])[O-])O2)C(=O)N1
- H2O (WATER; mnx:WATER), H2O, charge 0, SMILES [H]O[H]
EC numbers: 1.17.4.1 (ribonucleoside-diphosphate reductase)

The same reaction in each source database:
- Rhea 28026: dUDP + [thioredoxin]-disulfide + H2O = [thioredoxin]-dithiol + UDP
